Regulated entity: CPSF complex
Type: complex
Organism: Homo sapiens
Identifier: SIGNOR-C53
Members: CPSF4, CPSF1, FIP1L1, CPSF2, CPSF3

Curated causal relations that act on it:
- CPSF1 (Cleavage and polyadenylation specificity factor subunit 1) is a component of CPSF complex (complex).
  Evidence (PMID 14749727; Homo sapiens): Recombinant hfip1 is sufficient to stimulate the in vitro polyadenylation activity of pap in a u-rich element-dependent manner. hfip1, cpsf160 and pap form a ternary complex in vitro, suggesting that hfip1 and cpsf160 act together in poly(a) site recognition and in cooperative recruitment of pap to the rna.
- CPSF2 (Cleavage and polyadenylation specificity factor subunit 2) is a component of CPSF complex (complex).
  Evidence (PMID 19224921; Homo sapiens, HEK-293 cell): The CPSF complex consists of five subunits, named CPSF160, CPSF100, Fip1, CPSF73, and CPSF30.
- CPSF3 (Cleavage and polyadenylation specificity factor subunit 3) is a component of CPSF complex (complex).
  Evidence (PMID 19224921; Homo sapiens, HEK-293 cell): The CPSF complex consists of five subunits, named CPSF160, CPSF100, Fip1, CPSF73, and CPSF30.
- CPSF4 (Cleavage and polyadenylation specificity factor subunit 4) is a component of CPSF complex (complex).
  Evidence (PMID 19224921; Homo sapiens, HEK-293 cell): The CPSF complex consists of five subunits, named CPSF160, CPSF100, Fip1, CPSF73, and CPSF30.
- FIP1L1 (Pre-mRNA 3'-end-processing factor FIP1) is a component of CPSF complex (complex).
  Evidence (PMID 14749727; Homo sapiens): Recombinant hfip1 is sufficient to stimulate the in vitro polyadenylation activity of pap in a u-rich element-dependent manner. hfip1, cpsf160 and pap form a ternary complex in vitro, suggesting that hfip1 and cpsf160 act together in poly(a) site recognition and in cooperative recruitment of pap to the rna.